Relations of Homo sapiens trans-urocanate in Recon X, through Pathway Commons
Pathway Commons derived these pairs by rule from the database's reactions. Any PMIDs belong to those reactions, and may not test the pair.

trans-urocanate is produced from L-histidine [PMID 8530107].
trans-urocanate is used to produce 5-(2-carboxylatoethyl)-4-oxo-4,5-dihydro-1H-imidazol-5-ide.
trans-urocanate reacts with glutathionate(1-) [PMID 11669511].